CPX-1676 Scer
GO-CAM causal activity model. Organism: Saccharomyces cerevisiae S288C.

Other statements:
- CPX-1676 (located in phagophore assembly site) [PMID 26753620]

Gene products: CPX-1676